# MAPK14 (mitogen-activated protein kinase 14)

Organism: Homo sapiens
Source: PhosphoSitePlus regulatory sites

Modified sites with a known effect (12):
- R49 methylation: FDTKTGLrVAVKKLS | domain Pkinase | function: molecular association, regulation; phosphorylation; enzymatic activity, induced | process: cell differentiation, induced | protein binding: MAPKAPK2 (induced); MKK3 (induced) | note: augments phosphorylation by MKK3 and enhances the activation of p38-alpha | PMID 32429593
- K53 acetylation: TGLRVAVkKLSRPFQ | domain Pkinase | function: molecular association, regulation; phosphorylation; enzymatic activity, induced | process: apoptosis, induced | other binding: Other (induced) | note: induces ATP binding, induces phosphorylation of ATF2 | PMID 21444723
- R70 methylation: IHAKRTYrELRLLKH | function: enzymatic activity, induced | process: cell differentiation, induced; transcription, induced | note: MyoD-mediated myogenic differentiation and transcription | PMID 31243342
- T123 phosphorylation: IVKCQKLtDDHVQFL | domain Pkinase | function: molecular association, regulation; enzymatic activity, inhibited; phosphorylation | process: cell differentiation, altered | protein binding: MAPKAPK2 (disrupted); MKK6 (disrupted) | note: Phosphorylation leads to less interaction with activator (MKK6) and substrates (MAPKAPK2). | PMID 17055984
- K139 methylation: YQILRGLkYIHSADI | function: protein stabilization; enzymatic activity, induced | PMID 35992062
- R149 methylation: HSADIIHrDLKPSNL | domain Pkinase | function: molecular association, regulation; phosphorylation; enzymatic activity, induced | process: cell differentiation, induced | protein binding: MAPKAPK2 (induced); MKK3 (induced) | note: augments phosphorylation by MKK3 and enhances the activation of p38-alpha | PMID 32429593
- K152 sumoylation: DIIHRDLkPSNLAVN | function: protein stabilization; intracellular localization | note: nuclear translocation, metastasis, OS response | PMID 34686655
- K152 acetylation: DIIHRDLkPSNLAVN | domain Pkinase | function: molecular association, regulation; phosphorylation; enzymatic activity, induced | process: apoptosis, induced | other binding: Other (induced) | note: induces ATP binding, induces phosphorylation of ATF2 | PMID 21444723
- K165 methylation: VNEDCELkILDFGLA | function: protein stabilization; enzymatic activity, induced | PMID 35992062
- T180 phosphorylation: RHTDDEMtGYVATRW | domain Pkinase | function: activity, induced; molecular association, regulation; phosphorylation; enzymatic activity, induced | process: cell cycle regulation; carcinogenesis, induced; apoptosis, altered; cell motility, induced; apoptosis, induced; signaling pathway regulation; cell growth, induced; cell motility, altered; transcription, inhibited; carcinogenesis, inhibited; cell growth, inhibited; transcription, induced; autophagy, induced; cell differentiation, induced; apoptosis, inhibited; cytoskeletal reorganization; cell adhesion, altered; autophagy, inhibited | protein binding: PPP2CA (effect not reported); NCK1 (induced); MEK1 (effect not reported); Fyn (induced); P38A (induced) | note: induces mitochondrial membrane potential; inhibits ROS level; IL1-alpha signaling | PMID 10201954; 10867021; 11994493; 15944157; 15972258; 16966330; 17438131; 17548358; 18047584; 18560558; 19336399; 21177868; 21878628; 22039048; 25544752; 33685990; 34048499; 34209868; 34995286; 35189144; 35569509; 35849202; 36219392; 36289618; 36408842; 37189117; 38285896; 38347536; 8622669
- Y182 phosphorylation: TDDEMTGyVATRWYR | domain Pkinase | function: activity, induced; phosphorylation; enzymatic activity, induced | process: cell cycle regulation; carcinogenesis, induced; apoptosis, altered; cell motility, induced; apoptosis, induced; signaling pathway regulation; cell growth, induced; cell motility, altered; transcription, inhibited; carcinogenesis, inhibited; cell growth, inhibited; transcription, induced; autophagy, induced; cell differentiation, induced; apoptosis, inhibited; cytoskeletal reorganization; cell adhesion, altered; autophagy, inhibited | protein binding: P38A (induced) | PMID 10201954; 10867021; 11994493; 15944157; 16966330; 17126298; 17438131; 17548358; 18047584; 18560558; 19336399; 21177868; 21878628; 22039048; 25544752; 33676898; 33685990; 34048499; 34148056; 34209868; 34995286; 35189144; 35569509; 35849202; 36219392; 36289618; 36408842; 37189117; 38285896; 38347536; 38383842; 8622669
- Y323 phosphorylation: DEPVADPyDQSFESR | function: phosphorylation; enzymatic activity, induced | PMID 15735648

Protein type: EC 2.7.11.24; KINASE; Kinase, protein; Protein kinase, CMGC; Protein kinase, Ser/Thr (non-receptor)
UniProt: Q16539
